One subsystem of Human-GEM, a genome-scale metabolic model of Homo sapiens: 12 reactions and 16 genes.

1. phosphoglycerate dehydrogenase ((R)-2-hydroxyglutarate), EC 1.1.1.399
   AKG + H+ + NADH → NAD+ + (R)-2-hydroxyglutarate  (cytosol)
   Genes: PHGDH
   Evidence: PMID 25406093

2. Acetoacetate:CoA ligase (AMP-forming), EC 6.2.1.16
   acetoacetate + ATP + CoA → acetoacetyl-CoA + AMP + PPi  (cytosol)
   Genes: AACS
   Evidence: PMID 4073493

3. acetyl-CoA:acetyl-CoA C-acetyltransferase, EC 2.3.1.9
   acetoacetyl-CoA + CoA ⇌ 2 acetyl-CoA  (cytosol)
   Genes: ACAT2
   Evidence: PMID 10064897, 10806397, 1121274, 11330060, 15733928, 1679347, 16927236, 17236799, 1735445, 1979337, 3194209, 6131897, 6378901, 7911016, 8241273

4. butanoyl-CoA:electron-transfer flavoprotein 2,3-oxidoreductase, EC 1.3.8.7
   butyryl-CoA + FAD → crotonyl-CoA + FADH2  (mitochondria)
   Genes: ACADS or ACADSB
   Evidence: PMID 13295225, 3597357

5. (3R)-3-hydroxybutanoyl-CoA hydro-lyase, EC 4.2.1.55
   (R)-3-hydroxybutanoyl-CoA ⇌ crotonyl-CoA + H2O  (mitochondria)
   Genes: ECHDC2

6. (R)-3-Hydroxybutanoate:NAD+ oxidoreductase, EC 1.1.1.30
   (R)-3-hydroxybutanoate + NAD+ ⇌ acetoacetate + H+ + NADH  (mitochondria)
   Genes: BDH1 or BDH2
   Evidence: PMID 1639787, 3355176, 3705199, 475768, 719045, 7686368, 8608144, 8679568

7. hydroxymethylglutaryl-CoA synthase (acetoacetyl-CoA), EC 2.3.3.10
   acetoacetyl-CoA + acetyl-CoA + H2O → CoA + H+ + HMG-CoA  (peroxisome)
   Genes: HMGCS1
   Evidence: PMID 11087424, 11108725, 1358203, 7893153

8. 2-hydroxybutyrate:NAD+ oxidoreductase, EC 1.1.1.27
   2-hydroxybutyrate + NAD+ ⇌ 2-oxobutyrate + H+ + NADH  (cytosol)
   Genes: LDHA or LDHB or LDHC
   Evidence: PMID 26014429, 26059096

9. (R)-2-hydroxyglutarate:FAD oxidoreductase (D2HGDH), EC 1.1.99.39
   FAD + (R)-2-hydroxyglutarate → AKG + FADH2  (mitochondria)
   Genes: D2HGDH
   Evidence: PMID 15070399, 16037974, 31349060, 33431826
   Note: Blocked: the only source of (R)-2-hydroxyglutarate in [m] is MAR20013, and no carrier of D-2-hydroxyglutarate into mitochondria is known.

10. 2-oxoglutarate reductase ((S)-2-hydroxyglutarate-forming), mitochondrial
   AKG + H+ + NADH → NAD+ + (S)-2-hydroxyglutarate  (mitochondria)
   Genes: MDH2
   Evidence: PMID 17603759, 26212716, 27510037, 28263965, 42162436

11. (S)-2-hydroxyglutarate:ubiquinone oxidoreductase, EC 1.1.99.2
   ubiquinone + (S)-2-hydroxyglutarate → AKG + ubiquinol  (mitochondria)
   Genes: L2HGDH
   Evidence: PMID 15548604, 16005139, 17603759, 42203459, 42162436
   Note: Electron acceptor written as ubiquinone (shown in vitro for Drosophila L2HGDH, PMID:42203459); in human cells L2HGDH also works with a fully reduced CoQ pool (PMID:42162436), so the physiological acceptor may be another or several.

12. 2-oxoglutarate reductase ((S)-2-hydroxyglutarate-forming), cytosolic
   AKG + H+ + NADH → NAD+ + (S)-2-hydroxyglutarate  (cytosol)
   Genes: LDHA or MDH1
   Evidence: PMID 26212717, 28263965, 27510037, 34012073, 17603759

Subsystem: Butanoate metabolism